RHEA:62476: 3,4-dihydroxybenzoyl-5'-AMP + holo-[aryl-carrier protein] = 3,4-dihydroxybenzoyl-[aryl-carrier protein] + AMP + H(+)

Left side:
- 3,4-dihydroxybenzoyl-5'-AMP [3,4-dihydroxybenzoyl-AMP(1−)]: CHEBI:144942; formula C17H17N5O10P, charge -1; SMILES Nc1ncnc2c1ncn2[C@@H]1O[C@H](COP(=O)([O-])OC(=O)c2ccc(O)c(O)c2)[C@@H](O)[C@H]1O
- holo-[aryl-carrier protein]: GENERIC:15903; reactive part O-(pantetheine-4'-phosphoryl)-L-serine residue (CHEBI:64479)
Right side:
- 3,4-dihydroxybenzoyl-[aryl-carrier protein]: GENERIC:15941; reactive part O-[S-(3,4-dihydroxybenzoyl)pantetheine-4'-phosphoryl]serine residue (CHEBI:144963)
- AMP [adenosine 5'-monophosphate(2−)]: CHEBI:456215; formula C10H12N5O7P, charge -2; SMILES Nc1ncnc2c1ncn2[C@@H]1O[C@H](COP(=O)([O-])[O-])[C@@H](O)[C@H]1O
- H(+) [hydron]: CHEBI:15378; formula H, charge 1; SMILES [H+]
Reaction SMILES (left to right): NC1=NC=NC2=C1N=CN2[C@@H]1O[C@H](COP(=O)([O-])OC(=O)C2=CC=C(O)C(O)=C2)[C@@H](O)[C@H]1O.*N[C@@H](COP(=O)([O-])OCC(C)(C)[C@@H](O)C(=O)NCCC(=O)NCCS)C(*)=O>>*N[C@@H](COP(=O)([O-])OCC(C)(C)[C@@H](O)C(=O)NCCC(=O)NCCSC(=O)C1=CC=C(O)C(O)=C1)C(*)=O.NC1=NC=NC2=C1N=CN2[C@@H]1O[C@H](COP(=O)([O-])[O-])[C@@H](O)[C@H]1O.[H+]
Status: approved, chemically balanced.
Cross-references: MetaCyc RXN-10676; KEGG R12577
Comment: RHEA:62476 part of RHEA:62460

Enzymes curated in Swiss-Prot (1 proteins, 1 organisms):
- Bacillus anthracis: asbC, 3,4-dihydroxybenzoate--[aryl-carrier protein] ligase (Q81RQ7; experimental; PMID:17346033)

Literature: PMID:17346033
